Drug: Trimebutine (INN)
KEGG drug D08639

Properties
  Formula: C22H29NO5
  Exact mass: 387.2046
  Mol weight: 387.47

Efficacy
  Antispasmodic, Muscarinic acetylcholine receptor antagonist

Targets
  OPRM1
  OPRK1

Pathways of the targets
  Neuroactive ligand-receptor interaction (hsa04080)

Interactions
  Drug interaction

Class
  Analgesic
  DG01587  Opioid receptor agonist/antagonist

Classification
  Anatomical Therapeutic Chemical (ATC) classification > A ALIMENTARY TRACT AND METABOLISM > A03 DRUGS FOR FUNCTIONAL GASTROINTESTINAL DISORDERS > A03A DRUGS FOR FUNCTIONAL GASTROINTESTINAL DISORDERS > A03AA Synthetic anticholinergics, esters with tertiary amino group > A03AA05 Trimebutine
  Risk category of Japanese OTC drugs > Second-class OTC drugs > Inorganic and organic chemicals > Trimebutine
  Drug groups > Analgesic > DG01587  Opioid receptor agonist/antagonist > DG00031  Trimebutine
  Target-based classification of drugs > G Protein-coupled receptors > Rhodopsin family > Opioid > OPRM1
  Target-based classification of drugs > G Protein-coupled receptors > Rhodopsin family > Opioid > OPRK1

Comment
  ATC code: A03AA05
  Chemical structure group: DG00031
  Product (DG00031): D01500<JP>

Cross-references
  CAS: 39133-31-8
  PubChem: 96025322
  LigandBox: D08639
  NIKKAJI: J15.812G
